Reaction: acetoacetyl-CoA (MNXM1103802) + H(+) (MNXM1) + NADPH (MNXM738702) = 3-hydroxybutanoyl-CoA (MNXM1364141) + NADP(+) (MNXM5)
Mass and charge balanced.
Compounds:
- acetoacetyl-CoA (MNXM1103802; chebi:57286), C25H36N7O18P3S, charge -4, SMILES CC(=O)CC(=O)SCCNC(=O)CCNC(=O)[C@H](O)C(C)(C)COP(=O)([O-])OP(=O)([O-])OC[C@H]1O[C@@H](N2C=NC3=C2N=CN=C3N)[C@H](O)[C@@H]1OP(=O)([O-])[O-]
- H(+) (MNXM1; mnx:PROTON), H, charge 1, SMILES [H+]
- NADPH (MNXM738702; chebi:57783), C21H26N7O17P3, charge -4, SMILES NC(=O)C1=CN([C@@H]2O[C@H](COP(=O)([O-])OP(=O)([O-])OC[C@H]3O[C@@H](N4C=NC5=C4N=CN=C5N)[C@H](OP(=O)([O-])[O-])[C@@H]3O)[C@@H](O)[C@H]2O)C=CC1
- 3-hydroxybutanoyl-CoA (MNXM1364141; chebi:78611), C25H38N7O18P3S, charge -4, SMILES CC(O)CC(=O)SCCNC(=O)CCNC(=O)[C@H](O)C(C)(C)COP(=O)([O-])OP(=O)([O-])OC[C@H]1O[C@@H](N2C=NC3=C2N=CN=C3N)[C@H](O)[C@@H]1OP(=O)([O-])[O-]
- NADP(+) (MNXM5; chebi:58349), C21H25N7O17P3, charge -3, SMILES NC(=O)C1=CC=C[N+]([C@@H]2O[C@H](COP(=O)([O-])OP(=O)([O-])OC[C@H]3O[C@@H](N4C=NC5=C4N=CN=C5N)[C@H](OP(=O)([O-])[O-])[C@@H]3O)[C@@H](O)[C@H]2O)=C1

The same reaction in each source database:
- KEGG: 3-Hydroxybutanoyl-CoA + NADP+ <=> Acetoacetyl-CoA + NADPH + H+
- SABIO-RK: NADP+ + 3-Hydroxybutanoyl-CoA = H+ + NADPH + Acetoacetyl-CoA
- ModelSEED: NADP + 3-Hydroxybutanoyl-CoA = NADPH + H+ + Acetoacetyl-CoA

Names: (S)-3-hydroxybutanoyl-CoA:NADP+ oxidoreductase; (S)-3-Hydroxybutanoyl-CoA:NADP+ oxidoreductase; R05576; acetoacetyl-CoA reductase; 3-oxoacyl-[acyl-carrier-protein] reductase; 3-hydroxybutyryl-CoA dehydrogenase
EC numbers: 1.1.1.100 (3-oxoacyl-[acyl-carrier-protein] reductase); 1.1.1.157 (3-hydroxybutyryl-CoA dehydrogenase); 1.1.1.36 (acetoacetyl-CoA reductase)
Source identifiers: KEGG R05576, SABIO-RK 5178, ModelSEED rxn03861
MetaNetX MNXR197705
